Reaction: Mg-13(1)-oxoprotoporphyrin 13-monomethyl ester (MNXM1352) + O2 (MNXM735438) + NADPH (MNXM738702) = NADP(+) (MNXM5) + Divinylprotochlorophyllide (MNXM741309) + 2 H2O (WATER)
Not balanced or not checked.

The same reaction in each source database:
- BiGG: 2 H2O H2O + Nicotinamide adenine dinucleotide phosphate + Divinylprotochlorophyllide = H+ + Nicotinamide adenine dinucleotide phosphate - reduced + O2 O2 + 13(1)-Oxo-magnesium-protoporphyrin IX 13-monomethyl ester

Names: Magnesium-protoporphyrin-IX 13-monomethyl ester NADPH oxygen oxidoreductase (hydroxylating); magnesium-protoporphyrin IX monomethyl ester (oxidative) cyclase
EC numbers: 1.14.13.81 (magnesium-protoporphyrin IX monomethyl ester (oxidative) cyclase)
Source identifiers: BiGG MPOMOR
MetaNetX MNXR145688
